Organism: Homo sapiens
Location: Nucleus; Chromosome
General function: Involved in DNA binding
Specific function: Core component of nucleosome. Nucleosomes wrap and compact DNA into chromatin, limiting DNA accessibility to the cellular machineries which require DNA as a template. Histones thereby play a central role in transcription regulation, DNA repair, DNA replication and chromosomal stability. DNA accessibility is regulated via a complex set of post-translational modifications of histones, also called histone code, and nucleosome remodeling
Domains: Histone (PF00125)

## Associated metabolites
Calcium

## Gene Ontology
Component: membrane-bounded organelle; protein-dna complex; nucleosome; nucleus; intracellular membrane-bounded organelle; organelle; macromolecular complex
Function: binding; nucleic acid binding; dna binding
Process: chromatin organization; chromosome organization; organelle organization; nucleosome assembly; cellular component organization at cellular level; nucleosome organization; cellular process

## References
PMID 14574404, PMID 15489334, PMID 18669648, PMID 18781797, PMID 19203578, PMID 15010469, PMID 18001824, PMID 18001825, PMID 19203579, PMID 12408966, PMID 15078818, PMID 15386022, PMID 15823041, PMID 16359901, PMID 16702407, PMID 16457589, PMID 16319397, PMID 9439656, PMID 1916825, PMID 11709551, PMID 6647026

Protein: Histone H2A type 1-B/E (gene HIST1H2AB, UniProt P04908, HMDBP07727, locus 6p21.3); also called Histone H2A.2, Histone H2A/a, Histone H2A/m